xyloglucan fucosyltransferase
KEGG ortholog K13681
Symbol: FUT
EC: 2.4.1.-

[Functional classification]
KEGG Orthology (KO) > Brite Hierarchies > Protein families: metabolism > Glycosyltransferases
Glycosyltransferases > Polysaccharide > Structural polysaccharide

[Genes in model organisms]
Arabidopsis thaliana (thale cress): FUT6, FUT8, FUT9, FUT3, FUT2, FT1, FUT10, FUT5, FUT4
Oryza sativa japonica (Japanese rice): 107276715, 136351182, 4329001, 4330821, 4330824, 4330826, 4330827, 4335986, 4335987, 4340464, 4340465, 4340466, 4340467, 4340468, 4340469, 4345303, 4347268, 9267083

[Cross-references]
CAZy: GT37

[References]
Perrin RM et al. Xyloglucan fucosyltransferase, an enzyme involved in plant cell wall biosynthesis. Science 284:1976-9 (1999) doi:10.1126/science.284.5422.1976
Sarria R et al. Characterization of a family of Arabidopsis genes related to xyloglucan fucosyltransferase1. Plant Physiol 127:1595-606 (2001) doi:10.1104/pp.010596
